# cytosolic iron-sulfur protein assembly protein CIAO1
KEGG ortholog K24730
Symbol: CIAO1, CIA1

Diseases:
* Multiple mitochondrial dysfunctions syndrome (H01894)

Functional classification:
* KEGG Orthology (KO) > Brite Hierarchies > Protein families: genetic information processing > Chromosome and associated proteins
* KEGG Orthology (KO) > Brite Hierarchies > Protein families: genetic information processing > DNA repair and recombination proteins
* Chromosome and associated proteins > Eukaryotic type > Centrosome formation proteins > Spindle formation proteins
* DNA repair and recombination proteins > Eukaryotic type > SSBR (single strand breaks repair) > NER (nucleotide excision repair) > Other NER factors

Genes in model organisms:
* Homo sapiens (human): CIAO1
* Mus musculus (house mouse): Ciao1
* Drosophila melanogaster (fruit fly): Ciao1
* Caenorhabditis elegans (nematode): ciao-1
* Saccharomyces cerevisiae (budding yeast): CIA1
* Arabidopsis thaliana (thale cress): emb1345
* Rattus norvegicus (rat): Ciao1
* Danio rerio (zebrafish): ciao1
* Oryza sativa japonica (Japanese rice): 4342847

Cross-references:
* COG: COG2319

References:
* Johnstone RW et al. Ciao 1 is a novel WD40 protein that interacts with the tumor suppressor protein WT1. J Biol Chem 273:10880-7 (1998) PMID:9556563
